L-proline biosynthesis in Aeromonas salmonicida (strain A449)

Class: Amino-acid biosynthesis

Sub-pathway: L-glutamate 5-semialdehyde from L-glutamate
Step 2 of 2: Gamma-glutamyl phosphate reductase, gene proA (ASA_0894), UniProt A4SJF6, EC 1.2.1.41
  L-glutamate 5-semialdehyde + phosphate + NADP(+) = L-glutamyl 5-phosphate + NADPH + H(+) [RHEA:19541]
  Location: Cytoplasm
  Evidence for the pathway: by sequence model
